Reaction: H(+) (MNXM1) + 3-methoxybenzaldehyde (MNXM36601) + NADPH (MNXM738702) = 3-Methoxybenzyl alcohol (MNXM36604) + NADP(+) (MNXM5)
Mass and charge balanced.

The same reaction in each source database:
- SABIO-RK: H+ + NADPH + 3-Methoxybenzaldehyde = NADP+ + 3-Methoxybenzyl alcohol

Names: alcohol dehydrogenase (NADP(+)); aldose reductase
EC numbers: 1.1.1.2 (alcohol dehydrogenase (NADP(+))); 1.1.1.21 (aldose reductase)
Source identifiers: SABIO-RK 6890
MetaNetX MNXR133031
